Enzyme: Transferred to 2.7.11.7
EC 2.7.1.129
Class: Transferases > Transferring phosphorus-containing groups > Phosphotransferases with an alcohol group as acceptor

[Comment]
* Transferred entry: [myosin-heavy-chain] kinase. Now EC 2.7.11.7, myosin-heavy-chain kinase

[History]
* EC 2.7.1.129 created 1990, deleted 2005
